Organism: Homo sapiens

Regulation collected from pathway and interaction resources:
- E2F4 (Transcription factor E2F4) regulates transcription of [this gene product] [HTRIdb; PMID 17531812]
- Binding partners, no direction known: APP [HINT, InnateDB; PMID 21244100, 21832049]

Intercellular roles and location: intracellular

Target: RPUSD2
Identifier: Q8IZ73
Protein name: Pseudouridylate synthase RPUSD2